C1b-C1y:*-O2a:C1c+C5a-C1y+C1y; C4a-C1y:*-O2x:C1c+O4a-C1y+O1a; C5a-C1y:*-*:C1b+C6a+O5a-C1y+C6a+O2x; O5a-O2x:*-C1y:C5a-C1y
KEGG reaction class RC02124 (atom-type changes at the reaction centre, the different atoms and the matched atoms)

Substrate-product pairs:
  5-Dehydro-4-deoxy-D-glucuronate / 4-(4-Deoxy-alpha-D-gluc-4-enuronosyl)-D-galacturonate

Reactions:
  4-(4-Deoxy-alpha-D-gluc-4-enuronosyl)-D-galacturonate <=> 2 5-Dehydro-4-deoxy-D-glucuronate (R04382)

Pathways:
  Pentose and glucuronate interconversions (rn00040)
  Metabolic pathways (rn01100)

Orthologs:
  oligogalacturonide lyase [EC:4.2.2.6] (K01730)
